Ortholog: type II keratin, basic
KEGG ortholog K07605
Symbol: KRT2

[Pathways]
- Cornified envelope formation (map04382)
- Cadherin signaling (map04519)

[Diseases]
- Epidermolysis bullosa simplex (H00584)
- Ectodermal dysplasia, hair-nail type (H00649)
- Woolly hair (H00667)
- Monilethrix (H00670)
- Pseudofolliculitis barbae (H00672)
- Pachyonychia congenita (H00684)
- Bullous congenital ichthyosiform erythroderma (BCIE) (H00691)
- Ichthyosis bullosa of Siemens (H00693)
- Ichthyosis hystrix (H00707)
- Erythrokeratodermia variabilis (H00710)
- Striate palmoplantar keratoderma (H00717)
- Epidermolytic palmoplantar keratoderma (H00722)
- Non-epidermolytic palmoplantar keratoderma (H00723)
- White sponge nevus (H00724)
- Meesmann corneal dystrophy (H00726)
- Hypotrichosis (H00786)
- Dowling-Degos disease (H00944)
- Familial cirrhosis (H02225)
- Annular epidermolytic ichthyosis (H02265)

[Functional classification]
- KEGG Orthology (KO) > Brite Hierarchies > Protein families: signaling and cellular processes > Cytoskeleton proteins
- KEGG Orthology (KO) > Brite Hierarchies > Protein families: signaling and cellular processes > Exosome
- Cytoskeleton proteins > Eukaryotic cytoskeleton proteins > Intermediate filaments > Intermediate filaments > Types I and II: Acidic and basic keratins
- Exosome > Exosomal proteins > Exosomal proteins of epithelial cells
- Exosome > Exosomal proteins > Exosomal proteins of other body fluids (saliva and urine)
- Exosome > Exosomal proteins > Exosomal proteins of colorectal cancer cells
- Exosome > Exosomal proteins > Exosomal proteins of bladder cancer cells

[Genes in model organisms]
- Homo sapiens (human): KRT71, KRT74, KRT72, KRT80, KRT78, KRT6C, KRT73, KRT79, KRT77, KRT1, KRT2, KRT3, KRT4, KRT5, KRT6A, KRT6B, KRT7, KRT8, KRT81, KRT82, KRT83, KRT84, KRT85, KRT86, KRT76, KRT75
- Mus musculus (house mouse): Krt83, Krt72, Krt75, Krt5, Krt7, Krt82, Krt1, Krt86, Krt84, Krt2, Krt4, Krt6a, Krt6b, Krt8, Krt73, Krt79, Krt90, Krt78, Krt87, Krt77, Gm5414, Krt85, Krt71, Krt81, Krt80, Krt76
- Rattus norvegicus (rat): 102553726, 120093742, Krt6a, Krt8, Krt7, Krt75, Krt73, Krt1, Krt80, Krt84, Krt4, Krt78, Krt82, Krt90, Krt5, Krt77, Krt72, Krt2, Krt76, Krt83, Krt86, Krt81, Krt85, Krt87, Krt6c, Krt71, Krt79
- Danio rerio (zebrafish): zgc:158846, si:dkey-222f2.1, krt4, krt5, krt8

[Cross-references]
- GO: 0045095

[References]
- Bloor BK et al. Expression of keratin K2e in cutaneous and oral lesions: association with keratinocyte activation, proliferation, and keratinization. Am J Pathol 162:963-75 (2003) doi:10.1016/S0002-9440(10)63891-6
- Rogers MA et al. Characterization of new members of the human type II keratin gene family and a general evaluation of the keratin gene domain on chromosome 12q13.13. J Invest Dermatol 124:536-44 (2005) doi:10.1111/j.0022-202X.2004.23530.x
